hsa-miR-4745-3p
Homo sapiens, miRTarBase

Content: experimentally tested microRNA to target interactions; genes are those of the organism named

Weak evidence from HITS-CLIP, PMID 23824327 (1):
ADAMTS13

Weak evidence from PAR-CLIP, PMID 20371350 (3):
FHIP1A, GPRC5C, SRSF2

Weak evidence from PAR-CLIP, PMID 21572407 (1):
BAZ2A

Weak evidence from PAR-CLIP, PMID 22291592 (4):
CLXN NKX2-5 RAB11FIP4 ZNF704

Weak evidence from PAR-CLIP, PMID 23446348 (3):
- KIF1C (kinesin family member 1C)
- TLK2 (tousled like kinase 2)
- ABCB11 (ATP binding cassette subfamily B member 11)

Weak evidence from PAR-CLIP, PMID 23592263 (9):
LLGL2, HPCAL1, SEPTIN8, LETMD1, ARHGDIA, CAPZB, MINK1, SLC6A1, BRSK1

Weak evidence from PAR-CLIP, PMID 23708386 (1):
- IGF2BP1 (insulin like growth factor 2 mRNA binding protein 1)

Weak evidence from PAR-CLIP, PMID 24398324 (2):
CTC1, SLC2A1

Weak evidence from PAR-CLIP, PMID 26701625 (6):
- LYPLA2 (lysophospholipase 2)
- SSU72 (SSU72 homolog, RNA polymerase II CTD phosphatase)
- KHSRP (KH-type splicing regulatory protein)
- IBA57 (iron-sulfur cluster assembly factor IBA57)
- ACTN4 (actinin alpha 4)
- NFIC (nuclear factor I C)
